RBBP8 (RB binding protein 8, endonuclease)
Homo sapiens, CollecTRI2

Regulator class: transcription cofactor
Content: signed links from curated resources and from text mining of abstracts (ExTRI2); counts in brackets are statements of an increase or a decrease

Activated targets (18):
- ATF4 (activating transcription factor 4): ExTRI2 (3 up, 0 down); PMID 37591836
- ATR (ATR checkpoint kinase): ExTRI2; PMID 23144634
- AURKA (aurora kinase A): ExTRI2; PMID 36139389
- CCND1 (cyclin D1): ExTRI2 (3 up, 0 down); PMID 16581787, 31636387
- CD40 (CD40 molecule): ExTRI2; PMID 21888659
- CD58 (CD58 molecule): ExTRI2; PMID 21888659
- CD80 (CD80 molecule): ExTRI2; PMID 21888659
- CD83 (CD83 molecule): ExTRI2; PMID 21888659
- CD86 (CD86 molecule): ExTRI2; PMID 21888659
- CDK4 (cyclin dependent kinase 4): ExTRI2; PMID 31636387
- CHEK2 (checkpoint kinase 2): ExTRI2; PMID 30538107
- DNA2 (DNA replication helicase/nuclease 2): ExTRI2 (4 up, 0 down); PMID 36746606, 32241893
- FANCD2 (FA complementation group D2): ExTRI2; PMID 23144634
- ICAM1 (intercellular adhesion molecule 1): ExTRI2; PMID 21888659
- MAPK14 (mitogen-activated protein kinase 14): ExTRI2; PMID 33571504
- NOTCH1 (notch receptor 1): ExTRI2; PMID 34780912
- RAD51 (RAD51 recombinase): ExTRI2; PMID 37711862
- RPA1 (replication protein A1): ExTRI2; PMID 23144634

Repressed targets (11):
- RIF1 (replication timing regulatory factor 1): ExTRI2 (0 up, 2 down); PMID 28076794, 23333306
- BRCA1 (BRCA1 DNA repair associated): ExTRI2 (1 up, 1 down); PMID 32294876, 35452995
- HMGA2 (high mobility group AT-hook 2): ExTRI2 (1 up, 6 down); PMID 20007691, 30137214, 31410930
- ZNF350 (zinc finger protein 350): ExTRI2 (1 up, 2 down); PMID 32294876, 20713352
- GADD45A (growth arrest and DNA damage inducible alpha): ExTRI2 (1 up, 1 down); PMID 10910365, 30478995
- KRT18 (keratin 18): ExTRI2; PMID 15831101
- ATM (ATM serine/threonine kinase): ExTRI2, SIGNOR (5 up, 1 down); PMID 22832221
- MSH3 (mutS homolog 3): ExTRI2; PMID 35452995
- MLH1 (mutL homolog 1): ExTRI2; PMID 35452995
- ANGPT1 (angiopoietin 1): ExTRI2 (0 up, 3 down); PMID 16843262
- CDKN1A (cyclin dependent kinase inhibitor 1A): ExTRI2 (5 up, 11 down); PMID 24196441, 31636387, 14654780, 10196224, 35452995, 32294876, 30478995, 16249056 and 1 more

Targets with no sign in the literature, given a positive sign by the database's default rules (4):
- NBN (nibrin): ExTRI2; PMID 27889449
- PIF1 (PIF1 5'-to-3' DNA helicase): ExTRI2; PMID 33298529
- BLM (BLM RecQ like helicase): ExTRI2; PMID 23349304
- WRN (WRN RecQ like helicase): ExTRI2; PMID 23349304
